Reaction: alpha-D-mannopyranose (MNXM1364106) + 4-nitrophenol (MNXM526) = p-Nitrophenyl-alpha-D-mannoside (MNXM168788) + H2O (WATER)
Not balanced or not checked.
Compounds:
- alpha-D-mannopyranose (MNXM1364106; chebi:28729), C6H12O6, charge 0, SMILES OC[C@H]1O[C@H](O)[C@@H](O)[C@@H](O)[C@@H]1O
- 4-nitrophenol (MNXM526; chebi:57917), C6H4NO3, charge -1, SMILES O=[N+]([O-])C1=CC=C([O-])C=C1
- p-Nitrophenyl-alpha-D-mannoside (MNXM168788; sabiorkM:24691)
- H2O (WATER; mnx:WATER), H2O, charge 0, SMILES [H]O[H]

The same reaction in each source database:
- SABIO-RK: H2O + p-Nitrophenyl-alpha-D-mannoside = alpha-D-Mannose + p-Nitrophenol

Names: alpha-mannosidase
EC numbers: 3.2.1.24 (alpha-mannosidase)
Source identifiers: SABIO-RK 9854
MetaNetX MNXR134060
